Type: complex
Organism: Homo sapiens

Targets:
[this complex] up-regulates F-actin_assembly (phenotype) (indirect). PMID 20332100
[this complex] up-regulates the activity of ARP2/3 (complex) by binding. PMID 20332100

Regulator: WRC complex
Identifier: SIGNOR-C191
Members: CYFIP1, ABI1, BRK1, WASF1, NCKAP1